Defective F8 accelerates dissociation of the A2 domain

Organism: Homo sapiens
Source: Reactome R-HSA-9672387

Retention of A2 polypeptide is required for normal stability of activated factor VIII (FVIIIa) and dissociation of A2 correlates with FVIIIa inactivation and consequent loss of FXase activity. Hemophilia A (HA)-associated mutations (R550H, A303E, S308L, N713I, R717W and R717L) within the predicted A1-A2 and A2-A3 interface are thought to disrupt potential intersubunit hydrogen bonds and have the molecular phenotype of increased rate of inactivation of FVIIIa due to increased rate of A2 subunit dissociation (Pipe SW et al. 1999; Hakeos WH et al. 2002)
References, PMID: 11157485, 12428094, 9864159

Parent pathway: Defective factor VIII causes hemophilia A

Steps (the source gives no order):

Step 1. Defects in F8 A2 domain accelerate dissociation of the A2 domain
factor VIIIa with defective A2 domain -> F8(392-759) A2 domain variant + factor VIIIa A1:A3-C1-C2
Location: extracellular region
Factor VIII (FVIII) circulates in plasma as a heterodimer (domain structure A1-A2-B:A3-C1-C2) that requires thrombin cleavage to elicit procoagulant activity (Kaufman RJ et al. 1997). Upon activation by thrombin FVIII is converted to the labile FVIIIa, a heterotrimer of A1, A2 and A3C1C2 subunits, which serves as a cofactor for FIXa (Fay PJ 2006). At physiological concentrations, FVIIIa decays as a result of A2 subunit dissociation, which is weakly associated with the A1:A3-C1-C2 dimer by primarily electrostatic interactions (Fay PJ et al. 1991; Fay PJ & Smudzin TM 1992; Parker ET et al 2006). Retention of A2 polypeptide is required for normal stability of FVIIIa and dissociation of A2 correlates with FVIIIa inactivation and consequent loss of FXase activity. Hemophilia A (HA)-associated mutations (R550H, A303E, S308L, N713I, R717W and R717L) within the predicted A1-A2 and A2-A3 interface are thought to disrupt potential intersubunit hydrogen bonds and have the molecular phenotype of increased rate of inactivation of FVIIIa due to increased rate of A2 subunit dissociation (Pipe SW et al. 1999, 2001; Hakeos WH et al. 2002). Patients with these mutations exhibit a clinical phenotype where the FVIII activity by one-stage clotting assay is at least two-fold higher than by two-stage chromogenic FXa generation assay (Pipe SW et al. 2001; Hakeos WH et al. 2002; Al-Samkari H & Croteau SE 2018). This effect directly relates to enhanced rates of loss of A2 subunit from FVIIIa, which has a more pronounced impact on activity values determined by the two-stage assay (Hakeos WH et al. 2002).
Where:
  factor VIIIa with defective A2 domain = complex of F8(392-759) A2 domain variant, F8(1709-2351), F8(20-391)
  F8(392-759) A2 domain variant = any of F8(392-759) R550H, F8(392-759) R550G, F8(392-759) N713I, F8(392-759) R717L, F8(392-759) R717W, F8(392-759) R550C
  factor VIIIa A1:A3-C1-C2 = complex of F8(1709-2351), F8(20-391)
References, PMID: 29884997, 9607108, 11157485, 12428094, 16513527, 16513639, 9864159, 1618828, 1902833

Step 2. Defects in F8 A1 domain accelerate dissociation of the A2 domain
FVIIIa A1 domain variant -> factor VIIIa A1 variant:A3-C1-C2 + F8(392-759)
Location: extracellular region
Factor VIII (FVIII) circulates in plasma as a heterodimer (domain structure A1-A2-B:A3-C1-C2) that requires thrombin cleavage to elicit procoagulant activity (Kaufman RJ et al. 1997). Upon activation by thrombin FVIII is converted to a heterotrimic FVIIIa, which consists of A1, A2 and A3-C1-C2 subunits to serve as a cofactor for FIXa (Fay PJ 2006). At physiological concentrations, FVIIIa decays as a result of A2 subunit dissociation, which is weakly associated with the A1:A3-C1-C2 dimer by primarily electrostatic interactions (Fay PJet al. 1991; Fay PJ & Smudzin TM 1992; Parker ET et al 2006). Retention of A2 polypeptide is required for normal stability of FVIIIa and dissociation of A2 correlates with FVIIIa inactivation and consequent loss of FXase activity. Hemophilia A (HA)-associated mutations (R550H, A303E, S308L, N713I, R717W and R717L) within the predicted A1-A2 and A2-A3 interface are thought to disrupt potential intersubunit hydrogen bonds and have the molecular phenotype of increased rate of inactivation of FVIIIa due to increased rate of A2 subunit dissociation (Pipe SW et al. 1999, 2001; Hakeos WH et al. 2002). Patients with these mutations exhibit a clinical phenotype where the FVIII activity by one-stage clotting assay is at least two-fold higher than by two-stage chromogenic FXa generation assay (Pipe SW et al. 2001; Hakeos WH et al. 2002; Al-Samkari H & Croteau SE 2018). This effect directly relates to enhanced rates of loss of A2 subunit from FVIIIa, which has a more pronounced impact on activity values determined by the two-stage assay (Hakeos WH et al. 2002).
Where:
  FVIIIa A1 domain variant = complex of F8(20-372) variant, F8(1709-2351), F8(392-759)
  F8(20-372) variant = any of F8(20-391) S308L, F8(20-391) A303E
  factor VIIIa A1 variant:A3-C1-C2 = complex of F8(20-372) variant, F8(1709-2351)
References, PMID: 29884997, 9607108, 11157485, 16513527, 12428094, 16513639, 9864159, 1618828, 1902833

Genes (1): F8